Pathway figure: NFKB signalling pathway is involved in endogenous DcR3 expression in HUVECs stimulated by LPS, LTA and zymosan
Paper: Up-regulation of DcR3 in microbial toxins-stimulated HUVECs involves NF-κB signalling. Yanqiang Hou, et al. BMC Biochem. 2018;19:13. PMC6307204, Fig. 5
Candidate Homo sapiens genes, from OCR of the figure and alias matching: LTA, TLR2, TLR4, MYD88, IRAK4, IRAK2, TRAF6

Caption: NF-κB signalling pathway is involved in endogenous DcR3 expression in HUVECs stimulated by LPS, LTA and zymosan. TLR-2 and TLR-4 utilize MyD88-adaptor-like (MAL), which lead to the activation of MAPKs and NF-κB. The active NF-κB promotes DcR3 secretion
